Organism: Sulfurisphaera tokodaii (strain DSM 16993 / JCM 10545 / NBRC 100140 / 7) (Sulfolobus tokodaii)

Sub-pathway: NAD(+) from deamido-NAD(+) (ammonia route)
Step 1 of 1: NH(3)-dependent NAD(+) synthetase, gene nadE (STK_21590), UniProt Q96YL5, EC 6.3.1.5
  deamido-NAD(+) + NH4(+) + ATP = AMP + diphosphate + NAD(+) + H(+) [RHEA:21188]
  Evidence for the pathway: by sequence model

Sub-pathway: NAD(+) from nicotinamide D-ribonucleotide
Step 1 of 1: Nicotinamide-nucleotide adenylyltransferase, gene STK_06480, UniProt Q974L1, EC 2.7.7.1
  beta-nicotinamide D-ribonucleotide + ATP + H(+) = diphosphate + NAD(+) [RHEA:21360]
  Location: Cytoplasm
  Evidence for the pathway: by sequence model

Sub-pathway: iminoaspartate from L-aspartate (oxidase route)
Step 1 of 1: L-aspartate oxidase, gene nadB (STK_11960), UniProt Q972D2, EC 1.4.3.16
  L-aspartate + O2 => iminosuccinate + H2O2 [RHEA:25876] PMID:18226609, PMID:23371294
  Cofactors: FAD
  Location: Cytoplasm
  Function: Catalyzes the oxidation of L-aspartate to iminoaspartate, the first step in the de novo biosynthesis of NAD(+) (PubMed:18226609, PubMed:23371294). Can also use L-asparagine, but not L-phenylalanine, L-glutamate, glycine, L-proline, L-alanine and D-aspartate (PubMed:23371294).
  Evidence for the pathway: curator inference

Sub-pathway: quinolinate from iminoaspartate
Step 1 of 1: Quinolinate synthase, gene nadA (STK_11970), UniProt Q972D1, EC 2.5.1.72
  iminosuccinate + dihydroxyacetone phosphate => quinolinate + phosphate + 2 H2O + H(+) [RHEA:25888]
  Cofactors: [4Fe-4S] cluster
  Location: Cytoplasm
  Function: Catalyzes the condensation of iminoaspartate with dihydroxyacetone phosphate to form quinolinate.
  Evidence for the pathway: by sequence model

Pathway: NAD(+) biosynthesis (cofactor biosynthesis) in Sulfurisphaera tokodaii (strain DSM 16993 / JCM 10545 / NBRC 100140 / 7) (Sulfolobus tokodaii).
